Candidate Homo sapiens genes, from OCR of the figure and alias matching: CGAS, IRF3, TBK1

Caption: The role of the cGAS-STING pathway in health and cancer therapy. Various stressors such as viral infection, anticancer therapies or radiation can lead to the accumulation of double-stranded DNA (dsDNA) fragments in the cytosol. These fragments are sensed by cyclic GMP–AMP synthase (cGAS), which catalyzes the production of cyclic GMP–AMP (cGAMP). cGAMP binds to and activates the adaptor protein STING (stimulator of interferon genes), triggering its phosphorylation. Activated STING recruits and activates TANK-binding kinase 1 (TBK1), which subsequently phosphorylates the transcription factor IRF3 (interferon regulatory factor 3). Phosphorylated IRF3 translocates into the nucleus, where it induces the expression of type I interferons. These interferons play a critical role in promoting an immune response, contributing to antiviral defense and antitumor immunity. Figure produced using “BioRender.com (accessed on 23 May 2025)”
Paper: Elucidating DNA Damage-Dependent Immune System Activation. Elisavet Deligianni, et al. Int J Mol Sci. 2025 Jun;26(12). PMC12192923, F2
Pathway figure: The cGAS-STING pathway in health and cancer therapy
